ITGA9 (integrin, alpha 9)
Signalling relations curated in SPIKE. Organism: Homo sapiens.

Member of: Integrin, alpha/beta1 (complex); Integrins, alpha (family)
Interacts with: MPRIP [PMID 14743216]; PRKAB1 (IP) [PMID 17353931]; IKBKE [PMID 14743216]; TNFRSF1A [PMID 14743216]; CHUK [PMID 14743216]; TRAF6 (IP) [PMID 17353931]; MAP3K3 [PMID 14743216]; IKBKG [PMID 14743216]